# Colominic acid(non-reducing N- or O-acylneuraminyl residue)
KEGG compound C04799
Also called: Colominate

[Properties]
* Formula: (C22H34N2O16)n

[Reactions]
* CMP-N-acetylneuraminate <=> Colominic acid(non-reducing N- or O-acylneuraminyl residue) (R01119)

[Cross-references]
* PubChem: 7361
* ChEBI: 29018
